Organism: Escherichia coli K-12 MG1655
Source: RegulonDB 14.5
Location: 2601201-2614782, forward strand
Promoter sequences: the transcription start is the capital letter

Genes in order:
1. hyfA (b2481): hydrogenase 4 component A
2. hyfB (b2482): hydrogenase 4 component B
3. hyfC (b2483): hydrogenase 4 component C
4. hyfD (b2484): hydrogenase 4 component D
5. hyfE (b2485): hydrogenase 4 component E
6. hyfF (b2486): hydrogenase 4 component F
7. hyfG (b2487): hydrogenase 4 catalytic subunit HyfG
8. hyfH (b2488): hydrogenase 4 component H
9. hyfI (b2489): hydrogenase 4 catalytic subunit HyfI
10. hyfJ (b2490): putative hydrogenase 4 assembly protein
11. hyfR (b2491): DNA-binding transcriptional activator HyfR
12. focB (b2492): formate channel FocB

Transcription units:
- hyfA, hyfB, hyfC, hyfD, hyfE, hyfF, hyfG, hyfH, hyfI, hyfJ, hyfR, focB, from promoter hyfAp (sigma54), start -30 from hyfA, sequence cataacttattgaatatattgagttaatcagaatggcatcctttatgcaatatgaaatgcAatgtttcatatcattttcaa; activated by CRP-cyclic-AMP, FhlA-formate, HyfR; repressed by FNR. Weak evidence, PMID 9387241.

Operon: hyfABCDEFGHIJR-focB
